Organism: Pseudomonas aeruginosa PAO1
Location: Cytoplasmic
Specific function: magnesium ion binding, thiamine pyrophosphate binding, catalytic activity

Reactions:
pyruvate + 2-oxobutanoate + H+ => (S)-2-aceto-2-hydroxybutanoate + CO2

Gene Ontology:
Function: magnesium ion binding; thiamine pyrophosphate binding; catalytic activity

Protein: probable acetolactate synthase large subunit (PA4180)